Synaptic versus extrasynaptic NMDA receptor signalling: implications for neurodegenerative disorders
Synaptic versus extrasynaptic NMDA receptor signalling: implications for neurodegenerative disorders. Giles E. Hardingham, et al. Nat Rev Neurosci. ;11(10):682-696. PMC2948541, F5

A) Synaptic NMDAR signalling suppresses the intrinsic apoptosis cascade at multiple levels. Synaptic N-methyl-D-aspartate receptor (NMDAR) activity protects neurons against apoptosis in a manner that is independent of the type of cellular insult because it suppresses the core apoptotic pathway. Transcriptional suppression of the BH3-only domain gene Puma by activation of synaptic NMDARs is a key event upstream of cytochrome c release (A) , . Up-regulation of a battery of nuclear Ca2+-regulated genes (green box) is also strongly protective , and probably also acts upstream of cytochrome c release, as it inhibits insult-induced mitochondrial membrane depolarization (B). Downstream of cytochrome c release, transcriptional suppression of components of the caspase cascade, such as Apaf-1, Caspase-9 and Caspase-3, also slows the apoptotic process (C) or raises the amount of mitochondrial cytochrome c release that is required to initiate apoptosis (as cytochrome c’s cytoplasmic target is Apaf-1) . Synaptic NMDAR activity also induces inactivation of the pro-death transcription factors FOXO and p53 (D) , , , and the subsequent suppression of the genes whose expression they regulate. Finally, transcription factors that have been shown to be important targets for NMDAR-dependent pro-survival signals are shown, namely CREB, NFAT and NFI-A (E) , , .B) Synaptic NMDAR signalling boosts intrinsic antioxidant defences. A schematic showing the effect of synaptic activity-induced changes in transcription on the thioredoxin (Trx)-peroxiredoxin (Prx) system. The dotted arrows indicate activity-dependent signalling events, which are collectively shaded in green. Briefly, reduction of peroxide levels is executed via the transfer of electrons from NADPH to peroxides through the redox-active sulfhydryl (-SH) groups of thioredoxin reductase, Trx and Prxs (the major two-cysteine Prx sub-type is shown). The catalytic redox-active cysteine residue of Prx (Sc, red) reduces peroxide, and is oxidized to cysteine sulfenic acid (SCOH). The resolving cysteine (SR, green) of a different Prx molecule then forms a disulfide bond with Prx-SCOH, thereby eliminating H2O. This intermolecular disulfide bond is then reduced by Trx, whose two-cysteine active site is reduced by Trx reductase. However, if levels of peroxide are too high, the – SCOH group becomes hyperoxidized to –SO2H (cysteine sulfinic acid). –SO2H is not a substrate for the resolving cysteine –SCH or for Trx. Instead, sulfiredoxin (and possibly sestrin 2) catalyses the reduction of hyperoxidized Prx-SO2H, returning it to the Trx cycle. Synaptic activity triggers the events shown to both enhance Trx activity and boost the reduction of hyperoxidized Prxs. These include the transcriptional activation of sulfiredoxin and sestrin 2, and the transcriptional suppression of Txnip, the gene encoding a the Trx inhibitor thioredoxin-interacting protein (Txnip). Bim (bcl2-interacting mediator of cell death); Fasl (fas antigen ligand); Apaf1 (apoptotic peptidase activating factor 1); CREB (cAMP responsive element binding protein); NFAT (nuclear factor of activated T-cells); NFI-A (nuclear factor I/A); Atf3 (activating transcription factor 3); Bcl6 (B-cell leukemia/lymphoma 6); Btg2 (B-cell translocation gene 2); Gadd45beta, GADD45gamma (growth arrest and DNA damage induced gene 45 gamma and beta, respectively); Nr4a1 (nuclear receptor subfamily 4, group A, member 1); Npas4 (neuronal PAS domain protein 4); Inhbb (Inhibin beta-A).

Automatic matches of the figure's words to Homo sapiens gene names (unchecked): BAX, ATF3, BCL6, BTG2, NR4A1, NPAS4, SERPINB2, INHBB, FOXO1, TXNIP, BID
Automatic matches of the figure's words to Mus musculus gene names (unchecked): Bax, Atf3, Bcl6, Btg2, Nr4a1, Npas4, Serpinb2, Inhbb, Foxo1, Fasl, Txnip, Nfia, Bid
